A drug

Properties
- Formula: C14H17F13
- Exact mass: 432.1123
- Mol weight: 432.26

Efficacy
- Moisturizer

Diseases
- Dry eye disease

This drug is Perfluorohexyloctane.
KEGG drug D12604
Also called: Miebo (TN)

Classification
- USP drug classification > Ophthalmic Agents > Ophthalmic Agents, Other > Perfluorohexyloctane
- New drug approvals in the USA [br08319.html] > New molecular entities and new therapeutic biological products
- New drug approvals in the USA, Europe and Japan [br08328.html] > Approval dates by FDA, EMA and PMDA

Comment
- Treatment of the signs and symptoms of dry eye disease.
- Product: D12604<US>

Cross-references
- CAS: 133331-77-8
- PubChem: 497621017
